cytochrome P450 monooxygenase OleP
KEGG ortholog K16008
Symbol: oleP, CYP107D

Reactions catalysed:
  8,8a-Deoxyoleandolide + 2 NADPH + 2 H+ + 2 Oxygen <=> Oleandolide + 2 NADP+ + 3 H2O (R06454)

Pathways:
  Biosynthesis of 12-, 14- and 16-membered macrolides (map00522)
  Type I polyketide structures (map01052)
  Metabolic pathways (map01100)
  Biosynthesis of secondary metabolites (map01110)

Modules:
  Oleandomycin biosynthesis, malonyl-CoA + methylmalonyl-CoA => 8,8a-deoxyoleandolide => oleandomycin (M00775)

Functional classification:
  KEGG Orthology (KO) > Brite Hierarchies > Protein families: metabolism > Polyketide biosynthesis proteins
  KEGG Orthology (KO) > Brite Hierarchies > Protein families: metabolism > Cytochrome P450
  Polyketide biosynthesis proteins > Polyketide tailoring proteins > Oxygenase
  Cytochrome P450 > Cytochrome P450, bacteria type > CYP107 family

Cross-references:
  COG: COG2124

References:
  Rodriguez AM et al. A cytochrome P450-like gene possibly involved in oleandomycin biosynthesis by Streptomyces antibioticus. FEMS Microbiol Lett 127:117-20 (1995) PMID:7737473
  Gaisser S et al. Parallel pathways for oxidation of 14-membered polyketide macrolactones in Saccharopolyspora erythraea. Mol Microbiol 44:771-81 (2002) doi:10.1046/j.1365-2958.2002.02910.x
